Reaction: (9Z)-hexadecenoate (MNXM1107900) + [Wnt]-L-serine (MNXM164412) + H(+) (MNXM1) = [Wnt]-O-(9Z)-hexadec-9-enoyl-L-serine (MNXM164413) + H2O (WATER)
Mass and charge balanced.
Compounds:
- (9Z)-hexadecenoate (MNXM1107900; chebi:32372), C16H29O2, charge -1, SMILES CCCCCC/C=C\CCCCCCCC(=O)[O-]
- [Wnt]-L-serine (MNXM164412; keggC:C21172), C4H6N2O3*2, charge 0, SMILES [*]NC(=O)[C@H](CO)NC([*])=O
- H(+) (MNXM1; mnx:PROTON), H, charge 1, SMILES [H+]
- [Wnt]-O-(9Z)-hexadec-9-enoyl-L-serine (MNXM164413; keggC:C21171), C20H34N2O4*2, charge 0, SMILES [*]NC(=O)[C@H](COC(=O)CCCCCCC/C=C\CCCCCC)NC([*])=O
- H2O (WATER; mnx:WATER), H2O, charge 0, SMILES [H]O[H]

The same reaction in each source database:
- KEGG: [Wnt]-O-(9Z)-hexadec-9-enoyl-L-serine + H2O <=> [Wnt]-L-serine + (9Z)-Hexadecenoic acid

Names: [Wnt]-O-(9Z)-hexadec-9-enoyl-L-serine acylhydrolase; [Wnt protein] O-palmitoleoyl-L-serine hydrolase
EC numbers: 3.1.1.98 ([Wnt protein] O-palmitoleoyl-L-serine hydrolase)
Source identifiers: KEGG R11202
MetaNetX MNXR114500
